ochratoxin A
Danio rerio, Comparative Toxicogenomics Database, MeSH C025589

Ochratoxin A results in decreased expression of mRNA:
- cp, f10, f2, f5, f7, f7i, f9b, fga, fgb, fgg, hhex, mir122, plg, proca, prox1a, vtna (PMID 29274910)
- cdh17 (PMID 33722575)

Ochratoxin A results in decreased expression of protein:
- cp, f7, f7i, f9b, fgb, vtna (PMID 29274910)

Ochratoxin A results in increased expression of mRNA:
- ccn2a, spp1 (PMID 33722575)

Effects on cell and tissue processes:
- ochratoxin A results in increased negative regulation of hepatocyte proliferation, in Liver, Hepatocytes (PMID 29274910)
- ochratoxin A results in decreased positive regulation of organ growth, in Liver (PMID 29274910)
